15-deoxy-delta(12,14)-prostaglandin J2
organism not stated, Comparative Toxicogenomics Database, MeSH C097240

15-deoxy-delta(12,14)-prostaglandin J2 results in decreased secretion of protein:
- EDN1 (PMID 9920814)

15-deoxy-delta(12,14)-prostaglandin J2 results in decreased susceptibility to protein:
- INS (PMID 10813377)

15-deoxy-delta(12,14)-prostaglandin J2 binds to protein:
- PPARG (PMID 10813377)

15-deoxy-delta(12,14)-prostaglandin J2 results in increased activity of protein:
- PPARG (PMID 16712844)

Interactions in context:
- 15-deoxy-delta(12,14)-prostaglandin J2 inhibits the reaction [IFNG protein results in increased phosphorylation of STAT1 protein] (PMID 12584205)
- 15-deoxy-delta(12,14)-prostaglandin J2 inhibits the reaction [IFNG protein results in increased phosphorylation of STAT3 protein] (PMID 12584205)
- 15-deoxy-delta(12,14)-prostaglandin J2 inhibits the reaction [IL1B protein results in increased expression of IL1RN mRNA] (PMID 15751073)
- 15-deoxy-delta(12,14)-prostaglandin J2 inhibits the reaction [IL1B protein results in increased secretion of IL1RN protein] (PMID 15751073)
- [15-deoxy-delta(12,14)-prostaglandin J2 binds to and results in increased activity of PPARG protein] which results in decreased secretion of LEP protein (PMID 16037295)
- 15-deoxy-delta(12,14)-prostaglandin J2 binds to and affects the activity of PPARG protein (PMID 16303604)
- 15-deoxy-delta(12,14)-prostaglandin J2 binds to and results in increased activity of PPARG protein (PMID 11687581, 12970094, 15212945)
